Relations of Homo sapiens ATP5F1D in PathBank, through Pathway Commons
Pathway Commons derived these pairs by rule from the database's reactions. Any PMIDs belong to those reactions, and may not test the pair.

ATP5F1D catalyses a step that follows the step catalysed by GALK1; GCK.
ATP5F1D catalyses a step that precedes the step catalysed by ACLY; GALK1; GCK; MAT2A; MAT2B; QARS1.